MNXR190327: HMR 6545

Reaction: 1-Phosphatidyl-1D-myo-inositol 3-phosphate (Homo sapiens) + phosphate = Phosphatidylinositol-3,5-bisphosphate (Homo sapiens) + H2O
Mass and charge balanced.

The same reaction in each source database:
- BiGG HMR_6545 (HMR 6545): Phosphate + 1-Phosphatidyl-1D-myo-inositol 3-phosphate (Homo sapiens) = H2O H2O + Phosphatidylinositol-3,5-bisphosphate (Homo sapiens)
